SynGO synapse annotation of Clstn1
Organism: Rattus norvegicus
Type: Gene Ontology causal activity model
Rationale: Fig.6: "Ultrastructural localization of calsyntenin-1 in the postsynaptic membrane of spine synapses." - "Postembedding immunogold labeling of rat hippocampus embedded at low temperature confirmed the localization of calsyntenin-1 in the postsynaptic membrane (Figs. 6D-6E). Both asymmetric synapses with round vesicles and thick PSDs (Type 1 according to Gray (1959)) and a subpopulation of symmetric synapses with pleomorphic vesicles and thin PSDs (Type 2) exhibited calsyntenin-1 immunoreactivity, confirming calsyntenin-1 as a component of the postsynaptic membrane in both excitatory and inhibitory synapses" Fig.7: "Subcellular fractionation localizes calsyntenin-1 in synaptosomes, but not in postsynaptic densities" - "As demonstrated in Fig. 7, synaptosomes were enriched in full-length calsyntenin-1 and its cleavage products. Hypotonic disruption of synaptosomes and treatment with a mild detergent resulted in the solubilization of all three forms of calsyntenin-1. In contrast, typical markers of the postsynaptic density, viz. PSD-95 and GluR1 (O'Brien et al., 1998), remained in the particulate fractions (P4 and PSD, according to Phelan and GordonWeeks, 1997). The clearance of calsyntenin-1 from the PSD fraction indicates that its cytoplasmic segment is not firmly associated with the subsynaptic molecular scaffold that corresponds to the PSD observed in the EM and that is operationally defined as the particulate matter resulting after detergent treatment of synaptosomes.". Experimental description: - "The stratum radiatum of the CA1 region of adult rat hippocampus was subjected to immuno-EM..."

Annotated activities:
1. activity of Clstn1 [cell fractionation, electron microscopy, immunodetection assay, qualitative western immunoblotting: PMID 11161476]
   occurs in: postsynaptic density membrane (part of GABA-ergic synapse (part of hippocampal formation)) [PMID 11161476]
2. activity of Clstn1 [cell fractionation, electron microscopy, immunodetection assay, qualitative western immunoblotting: PMID 11161476]
   occurs in: postsynaptic density membrane (part of glutamatergic synapse (part of hippocampal formation)) [PMID 11161476]

Gene products: Clstn1